# 2-oxoglutarate and iron-dependent oxygenase
KEGG ortholog K28831
Symbol: JMJD4
EC: 1.14.11.-

## Genes in model organisms
  Homo sapiens (human): JMJD4
  Drosophila melanogaster (fruit fly): JMJD4
  Arabidopsis thaliana (thale cress): AT5G63080
  Oryza sativa japonica (Japanese rice): 4326179
